MNXR198319: reaction in the MetaNetX namespace

Reaction: UDP + 3,5-di-C-glucosyl-2,4,4',6-tetrahydroxydibenzoylmethane + H(+) = UDP-alpha-D-glucose + C-glucosyl-2-hydroxyflavanone
Mass and charge balanced.

The same reaction in each source database:
- ModelSEED rxn42030: UDP-glucose + C-glucosyl-2-hydroxyflavanone = UDP + H+ + 3,5-di-C-glucosyl-2,4,4',6-tetrahydroxydibenzoylmethane
